A biochemical reaction

Equation:
Geranylgeranyl diphosphate <=> Neocembrene + Diphosphate

Compounds:
* Diphosphate (C00013, H4P2O7)
* Geranylgeranyl diphosphate (C00353, C20H36O7P2)
* Neocembrene (C09140, C20H32)

Substrate-product pairs:
* Geranylgeranyl diphosphate / Neocembrene (RC02586)

This reaction is geranylgeranyl-diphosphate diphosphate-lyase [(R)-cembrene-A-forming].
KEGG reaction R10898

Enzymes:
* cembrene A synthase (EC 4.2.3.150)

Cross-references:
* RHEA: 42999
